Gtf2i (MGI:MGI:1202722)
Organism: Mus musculus
Type: Gene Ontology causal activity model

Annotated activities:
- Gtf2i has mitogen-activated protein kinase binding [PMID 17052463]
- Gtf2i acts causally upstream of or within negative regulation of angiogenesis [GO_REF:0000008]
- Gtf2i acts causally upstream of or within transition between slow and fast fiber [PMID 22899722]
- Gtf2i acts causally upstream of or within embryo development [PMID 19109438]
- Gtf2i has protein binding; input Gtf2ird2 [PMID 22899722]
Other statements:
- Gtf2i (located in cell projection (part of hippocampus pyramidal cell layer; part of pyramidal neuron)) [PMID 14751286]
- Gtf2i (located in neuronal cell body (part of hippocampus pyramidal cell layer; part of pyramidal neuron)) [PMID 14751286]
- Gtf2i (located in nucleus (part of hippocampus pyramidal cell layer; part of pyramidal neuron)) [PMID 14751286]
- Gtf2i (located in nucleus) [PMID 17052463]
- Gtf2i (located in nucleus) [PMID 22899722]